Candidate Homo sapiens genes, from OCR of the figure and alias matching: ABI3

Caption: Figure 1. ABA signaling pathway in Triticum durum/Avena fatua and Arabidopsis based on experimental data and protein homology. Full lines represent experimentally demonstrated relationships, dotted lines are inferred interactions. Colored box (gray, light gray and white) contain homolog proteins.
Paper: The E3 ubiquitin ligase WVIP2 highlights the versatility of protein ubiquitination. Davide Guerra, et al. Plant Signal Behav. 2012 Sep 1;7(9):1155-1157. PMC3489650, F1
Pathway figure: The E3 ubiquitin ligase WVIP2 highlights the versatility of protein ubiquitination
